Reaction: ATP + 4-(Cytidine 5'-diphospho)-2-C-methyl-D-erythritol <-> ADP + 2-Phospho-4-(cytidine 5'-diphospho)-2-C-methyl-D-erythritol (SABIO-RK)
Pathways: Biosynthesis of secondary metabolites; Metabolic pathways; Terpenoid backbone biosynthesis
KEGG Reaction: R05634